SF3B1 (splicing factor 3b, subunit 1, 155kDa)
Signalling relations curated in SPIKE. Organism: Homo sapiens.

- Member of: SF3B (complex)
- Upstream: ATM regulates (effect not stated) SF3B1 by phosphorylation. Shelly
- Upstream: ATR regulates (effect not stated) SF3B1 by phosphorylation. QIN [Mu 2007, PMID 17478428]
- Interacts with: DBP [PMID 15140983]; CFLAR (Y2H) [PMID 17145710, 17353931]; GSK3B (Y2H) [PMID 17145710, 17353931]; WWOX [PMID 16055720]; MYC (Y2H) [PMID 20936779]; BRF2 (Y2H) [PMID 17145710, 17353931]; ARF6 (Y2H) [PMID 17145710]; IKBKE (Y2H) [PMID 17145710, 17353931]; SNURF (IP) [PMID 17353931]; SMAD1 (Y2H) [PMID 15231748]; SMAD9 (Y2H) [PMID 15231748]; SMAD5 (Y2H) [PMID 15231748]; SNRNP40 (Y2H) [PMID 17145710, 17353931]; SNRPN (Y2H) [PMID 17145710, 17353931]; ATG12 (Y2H) [PMID 17145710, 17353931]; TOP1 (Y2H) [PMID 17145710]; PUF60 (IP) [PMID 17353931]; SNIP1 (Y2H) [PMID 15231748]; SMNDC1 (Y2H) [PMID 17145710, 17353931]; WBP4 [PMID 16055720]; U2AF2 (IP) [PMID 16713569]; RNPS1 (Y2H) [PMID 17145710, 17353931]; SF3A2 [PMID 17332742]; HDAC3 (Y2H) [PMID 17145710, 17353931]; YWHAG (Y2H) [PMID 17145710]
- Interacts with: YWHAZ (Y2H) [PMID 17145710, 17353931]